SLC3A2: innate immunity interactions
Curated in InnateDB. Organism: Homo sapiens.

ADRB2 physically associates with SLC3A2 (physical association). coimmunoprecipitation, epithelial cell, embryonic kidney cell line, PMID 23798571